Relations of Homo sapiens Tn antigen in Recon X, through Pathway Commons
These relations were computed from reaction records, so a cited paper may support only one of the underlying steps.

Tn antigen is produced from UDP-N-acetyl-D-galactosamine(2-) [PMID 9765313, 10767557, 12417297, 12507512, 12634319, 15147861].
Tn antigen is used to produce N-acetyl-beta-D-glucosaminyl-(1->3)-N-acetyl-D-galactosaminyl group [PMID 11821425]; UDP(3-) [PMID 9915862, 11677243, 11821425]; UDP-N-acetyl-D-galactosamine(2-) [PMID 2174888, 2551294]; beta-D-galactosyl-(1->3)-N-acetyl-D-galactosaminyl group [PMID 11677243]; cytidine 5'-monophosphate(2-).
Tn antigen reacts with CMP-N-acetyl-beta-neuraminate(2-); UDP(3-) [PMID 2174888, 2551294]; UDP-D-galactose(2-) [PMID 11677243]; UDP-N-acetyl-D-galactosamine(2-); UDP-N-acetyl-alpha-D-glucosamine(2-) [PMID 9915862, 11821425].